CORO1A: innate immunity interactions
Curated in InnateDB. Organism: Homo sapiens.

CORO1A physically associates with STAT3 (physical association). pull down, epithelial cell, embryonic kidney cell line, PMID 21988832